Target: MT2A
Organism: Homo sapiens
Identifier: P02795
Protein name: Metallothionein-2

Regulation collected from pathway and interaction resources:
- PRKD1 (Serine/threonine-protein kinase D1) acts on MT2A [HPRD, Lit-BM-17, PhosphoPoint, SPIKE; PMID 14550308, 17145710]
- AR (Androgen receptor) activates MT2A [SPIKE; PMID 17721441]
- Signalling regulators without a cited paper, each activates MT2A: FOS, HIPK2, JUN, SP1 [Wang]
- AR (Androgen receptor) induces transcription of MT2A [DoRothEA-A, DoRothEA-reviews, HTRIdb, JASPAR, TFactS, DoRothEA confidence A; PMID 11191077, 17721441, 20610535]
- AHR (Aryl hydrocarbon receptor) induces transcription of MT2A [ExTRI, NTNU.Curated, Pavlidis2021, TRRUST, DoRothEA confidence D; PMID 23994556]
- CEBPA (CCAAT/enhancer-binding protein alpha) induces transcription of MT2A [ExTRI, GEREDB, NTNU.Curated, PAZAR, DoRothEA confidence D; PMID 17363595]
- FOSB+JUN complex induces transcription of MT2A [ExTRI, TFactS; PMID 7640344]
- FOSB+JUNB complex induces transcription of MT2A [ExTRI, TFactS; PMID 7640344]
- FOSB+JUND complex induces transcription of MT2A [ExTRI, TFactS; PMID 7640344]
- FOSL1+JUN complex induces transcription of MT2A [ExTRI, TFactS; PMID 7640344]
- FOSL1+JUNB complex induces transcription of MT2A [ExTRI, TFactS; PMID 7640344]
- FOSL1+JUND complex induces transcription of MT2A [ExTRI, TFactS; PMID 7640344]
- FOSL2+JUN complex induces transcription of MT2A [ExTRI, TFactS; PMID 7640344]
- FOSL2+JUNB complex induces transcription of MT2A [ExTRI, TFactS; PMID 7640344]
- FOSL2+JUND complex induces transcription of MT2A [ExTRI, TFactS; PMID 7640344]
- FOS+JUN complex induces transcription of MT2A [ExTRI, TFactS; PMID 7640344]
- FOS+JUNB complex induces transcription of MT2A [ExTRI, TFactS; PMID 7640344]
- FOS+JUND complex induces transcription of MT2A [ExTRI, TFactS; PMID 7640344]
- JUN complex induces transcription of MT2A [ExTRI, TFactS; PMID 7640344]
- JUNB complex induces transcription of MT2A [ExTRI, TFactS; PMID 7640344]
- JUNB+JUND complex induces transcription of MT2A [ExTRI, TFactS; PMID 7640344]
- JUND complex induces transcription of MT2A [ExTRI, TFactS; PMID 7640344]
- JUN+JUNB complex induces transcription of MT2A [ExTRI, TFactS; PMID 7640344]
- JUN+JUND complex induces transcription of MT2A [ExTRI, TFactS; PMID 7640344]
- KLF15 (Krueppel-like factor 15) induces transcription of MT2A [ExTRI, NTNU.Curated; PMID 23508109]
- NR3C1 (Glucocorticoid receptor) induces transcription of MT2A [ENCODE-proximal, ExTRI, NTNU.Curated; PMID 23508109]
- NRF1 (Nuclear respiratory factor 1) induces transcription of MT2A [ExTRI, NTNU.Curated; PMID 18826952]
- RBPJ (Recombining binding protein suppressor of hairless) induces transcription of MT2A [TFactS; PMID 15979417]
- hsa-miR-23a-3p targets the mRNA of MT2A [miRTarBase; PMID 23553990]
- Binding partners, no direction known: EOLA1 [HPRD, SPIKE; PMID 15541360, 17145710]; GPR50 [Lit-BM-17, SPIKE; PMID 16778767]; SPINK7 [HINT, HPRD, IntAct, Lit-BM-17, SPIKE; PMID 12646258, 12970870, 17145710]

Intercellular roles and location: intracellular